tert-Butylhydroperoxide
Rattus norvegicus, Comparative Toxicogenomics Database, MeSH D020122

Tert-Butylhydroperoxide results in decreased expression of protein:
- Ass1, Comt, Echs1, Etfa, Fah, Gfap, Gstm2, Prdx3, Sord (PMID 24394546)
- Bcl2, Bcl2l1 (PMID 15569404)
- Eef2 (PMID 16469450)
- Ocln (PMID 34303734)
- Ppara (PMID 26989860)
- Rgn (PMID 16677110)

Tert-Butylhydroperoxide results in increased expression of mRNA:
- Cdh5, Ddit3, Itga5, Lat, Ncf1, Rac2, Zap70 (PMID 22659508)
- Apoe, Gpx1 (PMID 19720132)
- Hmox1, Nos2 (PMID 18812229)

Tert-Butylhydroperoxide results in increased expression of protein:
- Apaf1, Casp3, Casp9 (PMID 15877105)
- Bad, Bax (PMID 15569404)
- Etfa, Gfap (PMID 24394546)
- Got1 (PMID 15095147)
- Gpt (PMID 15015760)
- Sesn2 (PMID 32740777)

Tert-Butylhydroperoxide results in increased activity of protein:
- G6pd, Idh1, Sord (PMID 16928893)
- Got1, Gpt (PMID 15212457)
- Ptgs1, Ptgs2 (PMID 15604817)
- Cat (PMID 12423650)
- Cth (PMID 18184479)
- Prkca (PMID 16716901)

Tert-Butylhydroperoxide affects the localization of protein:
- Prkca, Tjp1 (PMID 16716901)
- Abcb11 (PMID 16452108)
- Abcc2 (PMID 34303734)
- Apoe (PMID 19720132)
- Bcl2 (PMID 19772912)

Tert-Butylhydroperoxide results in decreased expression of mRNA:
- Bcl2, Camp, Igf1, Itgb3 (PMID 22659508)
- Acads, Ppara (PMID 26989860)

Tert-Butylhydroperoxide results in decreased activity of protein:
- Cat (PMID 15207383)
- Gsr (PMID 15212457)
- Ogdh (PMID 12680778)
- Slc1a1 (PMID 17382927)

Tert-Butylhydroperoxide results in increased cleavage of protein:
- Casp3, Parp1 (PMID 15569404)
- Casp9 (PMID 15877105)

Tert-Butylhydroperoxide results in increased phosphorylation of protein:
- Mapk1, Mapk3 (PMID 20922651)

Tert-Butylhydroperoxide results in increased expression of mRNA alternative form:
- Ache (PMID 16903848)

Tert-Butylhydroperoxide results in increased secretion of protein:
- Ache (PMID 16903848)

Tert-Butylhydroperoxide affects the expression of mRNA:
- Hmox1 (PMID 22954530)

Interactions in context:
- 1-(5-Isoquinolinesulfonyl)-2-Methylpiperazine inhibits the reaction [tert-Butylhydroperoxide affects the localization of ABCB11 protein] (PMID 16452108)
- Bilirubin analog inhibits the reaction [tert-Butylhydroperoxide affects the localization of and results in decreased activity of ABCB11 protein] (PMID 24306262)
- Bucladesine inhibits the reaction [tert-Butylhydroperoxide affects the localization of ABCB11 protein] (PMID 16452108)
- tert-Butylhydroperoxide affects the localization of and results in decreased activity of ABCB11 protein (PMID 24306262)
- Acetylcysteine inhibits the reaction [tert-Butylhydroperoxide affects the localization of ABCC2 protein] (PMID 34303734)
- Bilirubin analog inhibits the reaction [tert-Butylhydroperoxide affects the localization of and results in decreased activity of ABCC2 protein] (PMID 24306262)
- Go 6976 inhibits the reaction [tert-Butylhydroperoxide affects the localization of ABCC2 protein] (PMID 34303734)
- tert-Butylhydroperoxide affects the localization of and results in decreased activity of ABCC2 protein (PMID 24306262)
- acadesine inhibits the reaction [tert-Butylhydroperoxide results in decreased expression of ACADS mRNA] (PMID 26989860)
- acadesine inhibits the reaction [tert-Butylhydroperoxide results in decreased expression of and results in decreased activity of ACADS protein] (PMID 26989860)
- Fenofibrate inhibits the reaction [tert-Butylhydroperoxide results in decreased expression of ACADS mRNA] (PMID 26989860)
- Fenofibrate inhibits the reaction [tert-Butylhydroperoxide results in decreased expression of and results in decreased activity of ACADS protein] (PMID 26989860)
- tert-Butylhydroperoxide results in decreased expression of and results in decreased activity of ACADS protein (PMID 26989860)
- Benzenaminium, 4,4'-(3-oxo-1,5-pentanediyl)bis(N,N-dimethyl-N-2-propenyl-), Dibromide inhibits the reaction [tert-Butylhydroperoxide results in increased secretion of ACHE protein] (PMID 16903848)
- Acetylcysteine inhibits the reaction [tert-Butylhydroperoxide results in increased expression of APAF1 protein] (PMID 15877105)
- tert-Butylhydroperoxide results in increased expression of and affects the localization of AQP4 protein (PMID 20648640)
- Curcumin inhibits the reaction [tert-Butylhydroperoxide results in increased expression of BAD protein] (PMID 15569404)
- acadesine inhibits the reaction [tert-Butylhydroperoxide results in increased expression of BAX protein] (PMID 26989860)
- Curcumin inhibits the reaction [tert-Butylhydroperoxide results in increased expression of BAX protein] (PMID 15569404)
- Fenofibrate inhibits the reaction [tert-Butylhydroperoxide results in increased expression of BAX protein] (PMID 26989860)
- acadesine inhibits the reaction [tert-Butylhydroperoxide results in decreased expression of BCL2 protein] (PMID 26989860)
- Curcumin inhibits the reaction [tert-Butylhydroperoxide results in decreased expression of BCL2 protein] (PMID 15569404)
- Fenofibrate inhibits the reaction [tert-Butylhydroperoxide results in decreased expression of BCL2 protein] (PMID 26989860)
- Plant Extracts inhibits the reaction [tert-Butylhydroperoxide affects the localization of BCL2 protein] (PMID 19772912)
- Plant Extracts inhibits the reaction [tert-Butylhydroperoxide results in decreased expression of BCL2 protein] (PMID 19772912)
- Silymarin inhibits the reaction [tert-Butylhydroperoxide affects the localization of BCL2 protein] (PMID 19772912)
- Silymarin inhibits the reaction [tert-Butylhydroperoxide results in decreased expression of BCL2 protein] (PMID 19772912)
- Curcumin inhibits the reaction [tert-Butylhydroperoxide results in decreased expression of BCL2L1 protein] (PMID 15569404)
- acadesine inhibits the reaction [tert-Butylhydroperoxide results in increased cleavage of CASP3 protein] (PMID 26989860)
- Curcumin inhibits the reaction [tert-Butylhydroperoxide results in increased cleavage of CASP3 protein] (PMID 15569404)
- Fenofibrate inhibits the reaction [tert-Butylhydroperoxide results in increased cleavage of CASP3 protein] (PMID 26989860)
- Plant Extracts inhibits the reaction [tert-Butylhydroperoxide results in increased activity of CASP3 protein] (PMID 19772912)
- Silymarin inhibits the reaction [tert-Butylhydroperoxide results in increased activity of CASP3 protein] (PMID 19772912)
- Plant Extracts inhibits the reaction [tert-Butylhydroperoxide results in increased activity of CASP9 protein] (PMID 19772912)
- Silymarin inhibits the reaction [tert-Butylhydroperoxide results in increased activity of CASP9 protein] (PMID 19772912)
- CAT protein results in increased susceptibility to [tert-Butylhydroperoxide co-treated with Desoxycorticosterone co-treated with tempol] (PMID 12646410)
- [Apigenin results in increased expression of GCLC mRNA] which results in decreased susceptibility to tert-Butylhydroperoxide (PMID 22864849)
- [Buthionine Sulfoximine results in decreased activity of [GCLC protein binds to GCLM protein]] inhibits the reaction [chrysin inhibits the reaction [tert-Butylhydroperoxide results in increased chemical synthesis of Reactive Oxygen Species]] (PMID 22864849)
- [chrysin results in increased expression of GCLC mRNA] which results in decreased susceptibility to tert-Butylhydroperoxide (PMID 22864849)
- GCLC protein results in decreased susceptibility to tert-Butylhydroperoxide (PMID 12425961)
- [Luteolin results in increased expression of GCLC mRNA] which results in decreased susceptibility to tert-Butylhydroperoxide (PMID 22864849)
- [Apigenin results in increased expression of GCLM mRNA] which results in decreased susceptibility to tert-Butylhydroperoxide (PMID 22864849)
- [chrysin results in increased expression of GCLM mRNA] which results in decreased susceptibility to tert-Butylhydroperoxide (PMID 22864849)
- [GLRX protein co-treated with Glutathione] inhibits the reaction [tert-Butylhydroperoxide results in decreased activity of OGDH protein] (PMID 12680778)
- baicalin inhibits the reaction [tert-Butylhydroperoxide results in increased activity of GOT1 protein] (PMID 15645217)
- caffeic acid inhibits the reaction [tert-Butylhydroperoxide results in increased activity of GOT1 protein] (PMID 15212457)
- Plant Extracts inhibits the reaction [tert-Butylhydroperoxide results in increased activity of GOT1 protein] (PMID 15212457)
- Plant Extracts inhibits the reaction [tert-Butylhydroperoxide results in increased expression of GOT1 protein] (PMID 15095147)
- baicalin inhibits the reaction [tert-Butylhydroperoxide results in increased activity of GPT protein] (PMID 15645217)
- caffeic acid inhibits the reaction [tert-Butylhydroperoxide results in increased activity of GPT protein] (PMID 15212457)
- Plant Extracts inhibits the reaction [tert-Butylhydroperoxide results in increased activity of GPT protein] (PMID 15212457)
- Plant Extracts inhibits the reaction [tert-Butylhydroperoxide results in increased expression of GPT protein] (PMID 15095147)
- Plant Extracts inhibits the reaction [tert-Butylhydroperoxide results in decreased activity of GSR protein] (PMID 15212457)
- [Apigenin results in increased expression of HMOX1 mRNA] which results in decreased susceptibility to tert-Butylhydroperoxide (PMID 22864849)
- [chrysin results in increased expression of HMOX1 mRNA] which results in decreased susceptibility to tert-Butylhydroperoxide (PMID 22864849)
- [Luteolin results in increased expression of HMOX1 mRNA] which results in decreased susceptibility to tert-Butylhydroperoxide (PMID 22864849)
- Resveratrol inhibits the reaction [tert-Butylhydroperoxide results in increased expression of HMOX1 mRNA] (PMID 18812229)
- Silymarin inhibits the reaction [tert-Butylhydroperoxide results in increased expression of HMOX1 mRNA] (PMID 18812229)
- [zinc protoporphyrin results in decreased activity of HMOX1 protein] inhibits the reaction [chrysin inhibits the reaction [tert-Butylhydroperoxide results in increased chemical synthesis of Reactive Oxygen Species]] (PMID 22864849)
- KCNJ1 protein results in decreased susceptibility to tert-Butylhydroperoxide (PMID 22811560)
- 7-methyljuglone analog inhibits the reaction [tert-Butylhydroperoxide results in increased phosphorylation of MAPK1 protein] (PMID 20922651)
- Drugs, Chinese Herbal inhibits the reaction [tert-Butylhydroperoxide results in increased phosphorylation of MAPK1 protein] (PMID 20922651)
- 7-methyljuglone analog inhibits the reaction [tert-Butylhydroperoxide results in increased phosphorylation of MAPK3 protein] (PMID 20922651)
- Drugs, Chinese Herbal inhibits the reaction [tert-Butylhydroperoxide results in increased phosphorylation of MAPK3 protein] (PMID 20922651)
- Resveratrol inhibits the reaction [tert-Butylhydroperoxide results in increased expression of NOS2 mRNA] (PMID 18812229)
- Silymarin inhibits the reaction [tert-Butylhydroperoxide results in increased expression of NOS2 mRNA] (PMID 18812229)
- tert-Butylhydroperoxide promotes the reaction [Lipopolysaccharides results in increased expression of NOS2 mRNA] (PMID 10231168)
- Dithiothreitol inhibits the reaction [tert-Butylhydroperoxide results in decreased activity of OGDH protein] (PMID 12680778)
- Curcumin inhibits the reaction [tert-Butylhydroperoxide results in increased cleavage of PARP1 protein] (PMID 15569404)
- acadesine inhibits the reaction [tert-Butylhydroperoxide results in decreased expression of PPARA mRNA] (PMID 26989860)
- acadesine inhibits the reaction [tert-Butylhydroperoxide results in decreased expression of PPARA protein] (PMID 26989860)
- Fenofibrate inhibits the reaction [tert-Butylhydroperoxide results in decreased expression of PPARA mRNA] (PMID 26989860)
- Fenofibrate inhibits the reaction [tert-Butylhydroperoxide results in decreased expression of PPARA protein] (PMID 26989860)
- 2-(2-amino-3-methoxyphenyl)-4H-1-benzopyran-4-one inhibits the reaction [tert-Butylhydroperoxide results in decreased expression of RGN protein] (PMID 16677110)
- [Tetradecanoylphorbol Acetate co-treated with Propofol] inhibits the reaction [tert-Butylhydroperoxide results in decreased activity of SLC1A1 protein] (PMID 17382927)
- [SLC25A10 protein co-treated with Glutathione] results in decreased susceptibility to tert-Butylhydroperoxide (PMID 12388626)
- 1,2-bis(2-aminophenoxy)ethane N,N,N',N'-tetraacetic acid acetoxymethyl ester inhibits the reaction [tert-Butylhydroperoxide affects the localization of TJP1 protein] (PMID 16716901)
- 1-(5-Isoquinolinesulfonyl)-2-Methylpiperazine inhibits the reaction [tert-Butylhydroperoxide affects the localization of TJP1 protein] (PMID 16716901)
- Bucladesine inhibits the reaction [tert-Butylhydroperoxide affects the localization of TJP1 protein] (PMID 16716901)
- Go 6976 inhibits the reaction [tert-Butylhydroperoxide affects the localization of TJP1 protein] (PMID 16716901)
- Staurosporine inhibits the reaction [tert-Butylhydroperoxide affects the localization of TJP1 protein] (PMID 16716901)
- tert-Butylhydroperoxide promotes the reaction [Lipopolysaccharides results in increased secretion of TNF protein] (PMID 10231168)
- Cyclosporine inhibits the reaction [[tert-Butylhydroperoxide co-treated with Calcium Chloride] results in decreased phosphorylation of UQCRFS1 protein] (PMID 16023995)
- [tert-Butylhydroperoxide co-treated with Calcium Chloride] results in decreased phosphorylation of UQCRFS1 protein (PMID 16023995)

Effects on cell and tissue processes:
- acadesine inhibits the reaction [tert-Butylhydroperoxide results in increased apoptotic process], in Myocytes, Cardiac, Cells, Cultured (PMID 26989860)
- Fenofibrate inhibits the reaction [tert-Butylhydroperoxide results in increased apoptotic process], in Myocytes, Cardiac, Cells, Cultured (PMID 26989860)
- Propofol inhibits the reaction [tert-Butylhydroperoxide results in increased apoptotic process], in Cells, Cultured, Astrocytes (PMID 20065498)
- tert-Butylhydroperoxide results in increased apoptotic process, in Cells, Cultured, Astrocytes (PMID 20065498)
- tert-Butylhydroperoxide results in increased apoptotic process, in Hepatocytes, Cells, Cultured (PMID 24394546)
- tert-Butylhydroperoxide results in increased apoptotic process, in Myocytes, Cardiac, Cells, Cultured (PMID 26989860)
- acadesine inhibits the reaction [tert-Butylhydroperoxide results in decreased ATP biosynthetic process], in Myocytes, Cardiac, Cells, Cultured (PMID 26989860)
- Fenofibrate inhibits the reaction [tert-Butylhydroperoxide results in decreased ATP biosynthetic process], in Myocytes, Cardiac, Cells, Cultured (PMID 26989860)
- tert-Butylhydroperoxide results in decreased ATP biosynthetic process, in Myocytes, Cardiac, Cells, Cultured (PMID 26989860)
- 3-hydroxy-4-pentenoic acid promotes the reaction [tert-Butylhydroperoxide results in increased cell death], in Hepatocytes, Cells, Cultured (PMID 8448354)
- alpha-Tocopherol deficiency promotes the reaction [tert-Butylhydroperoxide results in increased cell death], in Hepatocytes, Cells, Cultured (PMID 1614414)
- alpha-Tocopherol inhibits the reaction [tert-Butylhydroperoxide results in increased cell death], in Brain, Neuroglia, Cell Line, Tumor (PMID 18346863)
- alpha-Tocopherol inhibits the reaction [tert-Butylhydroperoxide results in increased cell death], in Hepatocytes, Cells, Cultured (PMID 1614414)
- Cobalt inhibits the reaction [[tert-Butylhydroperoxide co-treated with Iron] results in increased cell death], in Hepatocytes (PMID 1417959)
- Deferoxamine inhibits the reaction [tert-Butylhydroperoxide results in increased cell death], in Kidney Tubules, Proximal (PMID 1987662, 8661354)
- [Deferoxamine results in decreased degradation of alpha-Tocopherol] inhibits the reaction [tert-Butylhydroperoxide results in increased cell death], in Hepatocytes, Cells, Cultured (PMID 1614414)
- Disulfiram promotes the reaction [tert-Butylhydroperoxide results in increased cell death], in Hepatocytes, Cells, Cultured (PMID 2840217)
- Ditiocarb promotes the reaction [tert-Butylhydroperoxide results in increased cell death], in Hepatocytes, Cells, Cultured (PMID 2840217)
- Iron promotes the reaction [tert-Butylhydroperoxide results in increased cell death], in Hepatocytes (PMID 1417959)
- Manganese inhibits the reaction [[tert-Butylhydroperoxide co-treated with Iron] results in increased cell death], in Hepatocytes (PMID 1417959)
- salicylaldehyde isonicotinoyl hydrazone inhibits the reaction [tert-Butylhydroperoxide results in increased cell death], in Myocytes, Cardiac, Cell Line (PMID 27046792)
- tert-Butylhydroperoxide results in increased cell death, in Brain, Neuroglia, Cell Line, Tumor (PMID 18346863)
- tert-Butylhydroperoxide results in increased cell death, in Hepatocytes, Cells, Cultured (PMID 1614414, 2840217, 8448354)
- tert-Butylhydroperoxide results in increased cell death, in Kidney Tubules, Proximal (PMID 1987662, 8661354)
- tert-Butylhydroperoxide results in increased cell death, in Hepatocytes (PMID 1417959)
- tert-Butylhydroperoxide results in increased cell death, in PC12 Cells (PMID 9741587)
- tert-Butylhydroperoxide results in increased cell death, in Myocytes, Cardiac, Cells, Cultured (PMID 16142696)
- tert-Butylhydroperoxide results in increased cell death, in Myocytes, Cardiac, Cell Line (PMID 27046792)
- tert-Butylhydroperoxide affects detection of oxidative stress, in Jejunum (PMID 34303734)
- Acetylcysteine inhibits the reaction [[tert-Butylhydroperoxide affects efflux transmembrane transporter activity] which results in decreased secretion of S-(2,4-dinitrophenyl)glutathione], in Jejunum (PMID 34303734)
- Go 6976 inhibits the reaction [[tert-Butylhydroperoxide affects efflux transmembrane transporter activity] which results in decreased secretion of S-(2,4-dinitrophenyl)glutathione], in Jejunum (PMID 34303734)
- tert-Butylhydroperoxide affects efflux transmembrane transporter activity, in Jejunum (PMID 34303734)
- [tert-Butylhydroperoxide affects efflux transmembrane transporter activity] which results in decreased secretion of S-(2,4-dinitrophenyl)glutathione, in Jejunum (PMID 34303734)
- [tert-Butylhydroperoxide affects the localization of ABCC2 protein] which affects efflux transmembrane transporter activity, in Jejunum (PMID 34303734)
- Acetylcysteine inhibits the reaction [[tert-Butylhydroperoxide affects glutathione metabolic process] which results in decreased abundance of Glutathione], in Jejunum (PMID 34303734)
- Mangifera indica extract inhibits the reaction [tert-Butylhydroperoxide affects glutathione metabolic process], in Hepatocytes, Cells, Cultured (PMID 18502604)
- mangiferin inhibits the reaction [tert-Butylhydroperoxide affects glutathione metabolic process], in Hepatocytes, Cells, Cultured (PMID 18502604)
- tert-Butylhydroperoxide affects glutathione metabolic process, in Hepatocytes, Cells, Cultured (PMID 18502604)
- tert-Butylhydroperoxide affects glutathione metabolic process, in Jejunum (PMID 34303734)
- [tert-Butylhydroperoxide affects glutathione metabolic process] which results in decreased abundance of Glutathione, in Jejunum (PMID 34303734)
- tert-Butylhydroperoxide results in increased glutathione peroxidase activity, in Jejunum (PMID 34303734)
- tert-Butylhydroperoxide affects lipid catabolic process, in Jejunum (PMID 34303734)
- [tert-Butylhydroperoxide affects lipid catabolic process] which results in increased abundance of Thiobarbituric Acid Reactive Substances, in Jejunum (PMID 34303734)
- Mangifera indica extract inhibits the reaction [tert-Butylhydroperoxide results in increased lipid oxidation], in Hepatocytes, Cells, Cultured (PMID 18502604)
- mangiferin inhibits the reaction [tert-Butylhydroperoxide results in increased lipid oxidation], in Hepatocytes, Cells, Cultured (PMID 18502604)
- tert-Butylhydroperoxide results in increased lipid oxidation, in Hepatocytes, Cells, Cultured (PMID 18502604)
- 4-hydroxytoremifene inhibits the reaction [tert-Butylhydroperoxide results in increased membrane lipid catabolic process], in Microsomes, Liver (PMID 9303565)
- alpha-Tocopherol inhibits the reaction [tert-Butylhydroperoxide results in increased membrane lipid catabolic process], in Brain, Neuroglia, Cell Line, Tumor (PMID 18346863)
- alpha-Tocopherol inhibits the reaction [tert-Butylhydroperoxide results in increased membrane lipid catabolic process], in Hepatocytes, Cells, Cultured (PMID 1614414)
- alpha-Tocopherol inhibits the reaction [tert-Butylhydroperoxide results in increased membrane lipid catabolic process], in Liver (PMID 7861657)
- alpha-Tocopherol inhibits the reaction [tert-Butylhydroperoxide results in increased membrane lipid catabolic process], in Microsomes, Liver (PMID 9303565)
- Bilirubin analog inhibits the reaction [tert-Butylhydroperoxide results in increased membrane lipid catabolic process], in Hepatocytes (PMID 24306262)
- Butylated Hydroxyanisole inhibits the reaction [tert-Butylhydroperoxide results in increased membrane lipid catabolic process], in Microsomes, Liver (PMID 9303565)
- Deferoxamine inhibits the reaction [tert-Butylhydroperoxide results in increased membrane lipid catabolic process], in Kidney Tubules, Proximal (PMID 1987662, 8661354)
- Deferoxamine inhibits the reaction [tert-Butylhydroperoxide results in increased membrane lipid catabolic process], in Liver (PMID 7861657)
- [Deferoxamine results in decreased degradation of alpha-Tocopherol] inhibits the reaction [tert-Butylhydroperoxide results in increased membrane lipid catabolic process], in Hepatocytes, Cells, Cultured (PMID 1614414)
- Deoxyribose inhibits the reaction [[tert-Butylhydroperoxide co-treated with Iron] results in increased membrane lipid catabolic process], in Hepatocytes (PMID 1417959)
- Diethylstilbestrol inhibits the reaction [tert-Butylhydroperoxide results in increased membrane lipid catabolic process], in Microsomes, Liver (PMID 9303565)
- Disulfiram inhibits the reaction [tert-Butylhydroperoxide results in increased membrane lipid catabolic process], in Hepatocytes, Cells, Cultured (PMID 2840217)
- Ditiocarb inhibits the reaction [tert-Butylhydroperoxide results in increased membrane lipid catabolic process], in Hepatocytes, Cells, Cultured (PMID 2840217)
- Estradiol inhibits the reaction [tert-Butylhydroperoxide results in increased membrane lipid catabolic process], in Microsomes, Liver (PMID 9303565)
- [Iron co-treated with tert-Butylhydroperoxide] results in increased membrane lipid catabolic process, in Hepatocytes (PMID 1417959)
- Manganese inhibits the reaction [[tert-Butylhydroperoxide co-treated with Iron] results in increased membrane lipid catabolic process], in Hepatocytes (PMID 1417959)
- Mangifera indica extract inhibits the reaction [tert-Butylhydroperoxide results in increased membrane lipid catabolic process], in Hepatocytes, Cells, Cultured (PMID 18502604)
- mangiferin inhibits the reaction [tert-Butylhydroperoxide results in increased membrane lipid catabolic process], in Hepatocytes, Cells, Cultured (PMID 18502604)
- Mannitol inhibits the reaction [[tert-Butylhydroperoxide co-treated with Iron] results in increased membrane lipid catabolic process], in Hepatocytes (PMID 1417959)
- [N,N'-diphenyl-4-phenylenediamine results in decreased degradation of alpha-Tocopherol] inhibits the reaction [tert-Butylhydroperoxide results in increased membrane lipid catabolic process], in Hepatocytes, Cells, Cultured (PMID 1614414)
- tert-Butylhydroperoxide results in increased membrane lipid catabolic process, in Brain, Neuroglia, Cell Line, Tumor (PMID 18346863)
- tert-Butylhydroperoxide results in increased membrane lipid catabolic process, in Hepatocytes, Cells, Cultured (PMID 1614414, 18502604, 2840217)
- tert-Butylhydroperoxide results in increased membrane lipid catabolic process, in Kidney Tubules, Proximal (PMID 1987662, 8661354)
- tert-Butylhydroperoxide results in increased membrane lipid catabolic process, in Liver (PMID 7861657)
- tert-Butylhydroperoxide results in increased membrane lipid catabolic process, in Microsomes, Liver (PMID 9303565)
- tert-Butylhydroperoxide results in increased membrane lipid catabolic process, in Hepatocytes (PMID 24306262)
- Toremifene inhibits the reaction [tert-Butylhydroperoxide results in increased membrane lipid catabolic process], in Microsomes, Liver (PMID 9303565)
- tert-Butylhydroperoxide results in increased positive regulation of reactive oxygen species biosynthetic process, in Mitochondria, Liver (PMID 22509279)
- [tert-Butylhydroperoxide results in increased positive regulation of reactive oxygen species biosynthetic process] which results in increased abundance of Reactive Nitrogen Species, in Mitochondria, Liver (PMID 22509279)
- tert-Butylhydroperoxide results in increased positive regulation of superoxide anion generation, in Mitochondria, Liver (PMID 22509279)
- Bilirubin analog inhibits the reaction [tert-Butylhydroperoxide results in increased reactive oxygen species metabolic process], in Hepatocytes (PMID 24306262)
- tert-Butylhydroperoxide affects reactive oxygen species metabolic process, in Spinal Cord, Neurons (PMID 37981056)
- [tert-Butylhydroperoxide affects reactive oxygen species metabolic process] which results in increased abundance of Reactive Oxygen Species, in Spinal Cord, Neurons (PMID 37981056)
- tert-Butylhydroperoxide results in increased reactive oxygen species metabolic process, in Hepatocytes, Cells, Cultured (PMID 24394546)
- tert-Butylhydroperoxide results in increased reactive oxygen species metabolic process, in Hepatocytes (PMID 24306262)
- Deferoxamine inhibits the reaction [tert-Butylhydroperoxide results in increased regulation of mitochondrial membrane potential], in Kidney Tubules, Proximal (PMID 8661354)
- tert-Butylhydroperoxide results in increased regulation of mitochondrial membrane potential, in Kidney Tubules, Proximal (PMID 8661354)
- 2-thiomalic acid promotes the reaction [tert-Butylhydroperoxide results in increased response to oxidative stress], in Testis (PMID 12423650)
- Amitrole promotes the reaction [tert-Butylhydroperoxide results in increased response to oxidative stress], in Testis (PMID 12423650)
- Ascorbic Acid inhibits the reaction [tert-Butylhydroperoxide results in increased response to oxidative stress], in Testis (PMID 12423650)
- Butylated Hydroxyanisole inhibits the reaction [tert-Butylhydroperoxide results in increased response to oxidative stress], in Testis (PMID 12423650)
- Butylated Hydroxytoluene inhibits the reaction [tert-Butylhydroperoxide results in increased response to oxidative stress], in Testis (PMID 12423650)
- Glutathione inhibits the reaction [tert-Butylhydroperoxide results in increased response to oxidative stress], in Testis (PMID 12423650)
- Mannitol inhibits the reaction [tert-Butylhydroperoxide results in increased response to oxidative stress], in Testis (PMID 12423650)
- tert-Butylhydroperoxide results in increased response to oxidative stress, in Cells, Cultured, Astrocytes (PMID 20065498)
- tert-Butylhydroperoxide results in increased response to oxidative stress, in Testis (PMID 12423650)
- tert-Butylhydroperoxide results in increased response to oxidative stress, in Liver (PMID 7861657)
- Thiourea inhibits the reaction [tert-Butylhydroperoxide results in increased response to oxidative stress], in Testis (PMID 12423650)
- tert-Butylhydroperoxide results in decreased superoxide dismutase activity, in Jejunum (PMID 34303734)
